Left side:
- a beta-D-glucosyl-(1<->1')-N-acylsphing-4-enine [β-D-glucosyl-N-acylsphingosine] (inside): CHEBI:22801; formula C25H46NO8R, charge 0; SMILES *C(=O)N[C@@H](CO[C@@H]1O[C@H](CO)[C@@H](O)[C@H](O)[C@H]1O)[C@H](O)/C=C/CCCCCCCCCCCCC
Right side:
- a beta-D-glucosyl-(1<->1')-N-acylsphing-4-enine [β-D-glucosyl-N-acylsphingosine] (outside): CHEBI:22801; formula C25H46NO8R, charge 0; SMILES *C(=O)N[C@@H](CO[C@@H]1O[C@H](CO)[C@@H](O)[C@H](O)[C@H]1O)[C@H](O)/C=C/CCCCCCCCCCCCC
Reaction SMILES (left to right): *C(=O)N[C@@H](CO[C@@H]1O[C@H](CO)[C@@H](O)[C@H](O)[C@H]1O)[C@H](O)/C=C/CCCCCCCCCCCCC>>*C(=O)N[C@@H](CO[C@@H]1O[C@H](CO)[C@@H](O)[C@H](O)[C@H]1O)[C@H](O)/C=C/CCCCCCCCCCCCC
Status: approved, transport across a membrane, chemically balanced.

Enzymes curated in Swiss-Prot (6 proteins, 6 organisms):
- Homo sapiens (Human): PLEKHA8, Pleckstrin homology domain-containing family A member 8 (Q96JA3; experimental; PMID:17687330)
- Bos taurus (Bovine): PLEKHA8, Pleckstrin homology domain-containing family A member 8 (F1MS15; by similarity)
- Canis lupus familiaris (Dog) (Canis familiaris): PLEKHA8, Pleckstrin homology domain-containing family A member 8 (D2KC46; by similarity)
- Danio rerio (Zebrafish) (Brachydanio rerio): plekha8, Pleckstrin homology domain-containing family A member 8 (Q5U3N0; by similarity)
- Mus musculus (Mouse): Plekha8, Pleckstrin homology domain-containing family A member 8 (Q80W71; by similarity)
- Rattus norvegicus (Rat): Plekha8, Pleckstrin homology domain-containing family A member 8 (D3ZY60; by similarity)

Literature: PMID:17687330

These participants make up RHEA:77259: a beta-D-glucosyl-(1<->1')-N-acylsphing-4-enine(in) = a beta-D-glucosyl-(1<->1')-N-acylsphing-4-enine(out)
Cross-references: Reactome R-HSA-9845055.2
Specific form of: a beta-D-glucosylceramide(in) = a beta-D-glucosylceramide(out) (RHEA:77255)
General form of 1 reaction(s):
- beta-D-glucosyl-(1<->1)-N-octadecanoylsphing-4-enine(in) = beta-D-glucosyl-(1<->1)-N-octadecanoylsphing-4-enine(out) (RHEA:77263)
